Participation of WEE1 kinases (Cdk1 inhibitors) and CDC25 phosphatases (Cdk1 activators) in the regulation of the activity of Cdk1 kinase during G2 and M phases
Participation of the ATR/CHK1 pathway in replicative stress targeted therapy of high-grade ovarian cancer. Patrycja Gralewska, et al. J Hematol Oncol. 2020;13:39. PMC7175546, Fig. 1

Participation of WEE1 kinases (Cdk1 inhibitors) and CDC25 phosphatases (Cdk1 activators) in the regulation of the activity of Cdk1 kinase during G2 and M phases. The binding of WEE1 kinases to 14-3-3 protein, which activates WEE1 kinases, may be carried out in two different ways—via the phosphorylation of ser642 (with participation of CHK1) or autophosphorylation. WEE1 inhibitor abrogates the G2/M checkpoint, resulting in cancer cell death

Candidate Homo sapiens genes, from OCR of the figure and alias matching: ATRIP, ATR, WEE1, CDK1
